Reaction: Na(+) (MNXM27) [side 1] + 7alpha-hydroxycholest-4-en-3-one (MNXM730346) [side 1] = Na(+) (MNXM27) [side 2] + 7alpha-hydroxycholest-4-en-3-one (MNXM730346) [side 2]
Mass and charge balanced. Transport between compartments.
Compounds:
- Na(+) (MNXM27; chebi:29101), Na, charge 1, SMILES [Na+]
- 7alpha-hydroxycholest-4-en-3-one (MNXM730346; chebi:17899), C27H44O2, charge 0, SMILES CC(C)CCC[C@@H](C)[C@H]1CC[C@H]2[C@@H]3[C@H](O)CC4=CC(=O)CC[C@]4(C)[C@H]3CC[C@]12C

The same reaction in each source database:
- BiGG: Sodium [extracellular] + 7alpha-Hydroxycholest-4-en-3-one [extracellular] = Sodium [cytosol] + 7alpha-Hydroxycholest-4-en-3-one [cytosol]
- VMH: Sodium [cytosol] + 7alpha-hydroxycholest-4-en-3-one [cytosol] => Sodium [extracellular] + 7alpha-hydroxycholest-4-en-3-one [extracellular]

Names: Transport of 7Alpha-Hydroxycholest-4-En-3-One, Sodium Symport

Source identifiers: BiGG XOL7AONEt, VMH XOL7AONEt
MetaNetX MNXR163281
